Saprolegnia parasitica carbon metabolism
Quantitative Proteomic Analysis of Four Developmental Stages of Saprolegnia parasitica. Vaibhav Srivastava, et al. Front Microbiol. 2017;8:2658. PMC5768655, F4

Saprolegnia parasitica carbon metabolism. Shown are metabolites and enzymes of the carbon metabolism covering glycolysis, the pentose-phosphate pathway, and citrate cycle. Boxes represent metabolites, arrows indicate enzyme reactions. Enzymes enriched in S. parasitica mycelium are colored in red. pgm, phosphoglucomutase; gk, glucokinase; g6pi, glucose-6-phosphate isomerase; f1,6bp, fructose-1,6-bisphosphatase; fbpa, fructose-bisphosphate aldolase; tpi, triosephosphate isomerase; g3pd, glyceraldehyde 3-phosphate dehydrogenase; g3pd(NAD(P)), glyceraldehyde 3-phosphate dehydrogenase (NAD(P)); pgk, phosphoglycerate kinase; 2,3bg-dpm, 2,3-bisphosphoglycerate-dependent phosphoglycerate mutase; 2,3bg-ipm, 2,3-bisphosphoglycerate-independent phosphoglycerate mutase; pepck(GTP), phosphoenolpyruvate carboxykinase (GTP); pepc(ATP), phosphoenolpyruvate carboxykinase (ATP); pk, pyruvate kinase; 6pf1, 6-phosphofructokinase 1; pt, phosphotransferase; L-ld, L-lactate dehydrogenase; pdhE, pyruvate dehydrogenase E1 component; pdc, pyruvate decarboxylase; a-CoAs, acetyl-CoA synthetase (ADP-forming); dlat, pyruvate dehydrogenase E2 component (dihydrolipoamide acetyltransferase); acs, acetyl-CoA synthetase; adh (NAD+), aldehyde dehydrogenase (NAD+); adh (NAD(P)+), aldehyde dehydrogenase (NAD(P)+); adh, aldehyde dehydrogenase; adh1_7, alcohol dehydrogenase 1/7; g6p1dg, glucose-6-phosphate 1-dehydrogenase; 6pgl, 6-phosphogluconolactonase; 6pgd, 6-phosphogluconate dehydrogenase; tsk, transketolase; rp3e, ribulose-phosphate 3-epimerase; r5pi, ribose 5-phosphate isomerase A; rk, ribokinase; rpppk, ribose-phosphate pyrophosphokinase; ppm, phosphopentomutase; r1,5bpk, ribose 1,5-bisphosphokinase; pgd, phosphogluconate dehydratase; 2dh3dopga, 2-dehydro-3-deoxyphosphogluconate aldolase; pfoA, pyruvate ferredoxin oxidoreductase alpha subunit; dhadh, dihydrolipoamide dehydrogenase; ah, aconitate hydratase; cs, citrate synthase; acpl, ATP citrate (pro-S)-lyase; mdh, malate dehydrogenase; mqo, malate dehydrogenase (quinone); fumA, fumarate hydratase, class I; sdf, succinate dehydrogenase (ubiquinone) flavoprotein subunit; frf, fumarate reductase flavoprotein subunit; sCoAs, succinyl-CoA synthetase alpha subunit; odgE, 2-oxoglutarate dehydrogenase E2 component (dihydrolipoamide succinyltransferase); dld, dihydrolipoamide dehydrogenase; ofoA, 2-oxoglutarate ferredoxin oxidoreductase subunit alpha; ogdE, 2-oxoglutarate dehydrogenase E1 component; icd, isocitrate dehydrogenase; icd (NAD+), isocitrate dehydrogenase (NAD+); ichd, isocitrate–homoisocitrate dehydrogenase.
